RhoA/ROCK signaling
RhoA/ROCK pathway: implication in osteoarthritis and therapeutic targets. Zhenhan Deng, et al. Am J Transl Res. 2019;11(9):5324-5331. PMC6789288, F1

RhoA/ROCK signaling. GTP-loaded RhoA interacts with RBD domain of ROCK activity and induces the activation of RhoA/ROCK signaling. The activation of the RhoA/ROCK pathway has been implicated in a wide range of biological processes. Following activation of RhoA, ROCK proteins serve as major downstream effectors for mediating actin depolymeriztion and actomysion contraction. Substrates of ROCK include MLC, MLCP and LIMK. Phosphorylation of the substrates of ROCK such as MLC and LIMK is involved in the stabilization of actin filaments and actomysion contraction [,,].

Text mining of the figure suggests these Homo sapiens genes: LIMK1
